Endoplasmic reticulum stress is involved in spiral ganglion neuron apoptosis following chronic kanamycin-induced deafness
Endoplasmic reticulum stress is involved in spiral ganglion neuron apoptosis following chronic kanamycin-induced deafness. Yaqin Tu, et al. Biosci Rep. 2019 Feb 28;39(2):BSR20181749. PMC6592474, F8

In response to ER stress, Bip dissociates from ER stress transducers and binds to unfolded and misfolded proteins, resulting in the activation of ER stress transducers PERK, IRE1 and ATF6. Upon activation, PERK increases phosphorylation of eIF2α, leading to a global attenuation of protein synthesis and a concomitant increase in ATF4 translation. In turn, ATF4 induces CHOP, a proapoptotic transcription factor. After the dissociation of Bip, IRE1 splices the mRNA of XBP1, and produces an active transcription factor named spliced XBP1, which upregulates ER chaperones and proteins implicated in the ER-associated protein degradation. Furthermore, IRE1 recruits TRAF2 to trigger activation of ASK1 and JNK resulting in SGC apoptosis. Meanwhile, TRAF2 liberates procaspase 12 and allows its dimerization and translocation in the cytosol, finally leading to apoptosis. Besides, ASK1 can also activate p38, the activated state of which functions to phosphorylate CHOP, thereby enhancing its pro-apoptotic effect. In addition, ATF6 translocates to Golgi apparatus, where it is activated by site 1 and site 2 Golgi resident proteases. Activated ATF6 transcriptionally induces ERAD genes and upregulates CHOP expression.

Automatic matches of the figure's words to Homo sapiens gene names (unchecked): ATF6, TRAF2, ATF4, XBP1
